# BBS10
Organism: Homo sapiens
Identifier: Q8TAM1
Protein name: BBSome complex assembly protein BBS10

Regulation collected from pathway and interaction resources:
AR (Androgen receptor) regulates transcription of BBS10 [HTRIdb; PMID 20610535]
Binding partners, no direction known: BBS7 [HINT, IntAct; PMID 20080638, 33961781]

Intercellular roles and location: transmembrane